LIP2 (SGD:S000004229)
GO-CAM causal activity model. Organism: Saccharomyces cerevisiae S288C.

Annotated activities:
- LIP2 has ligase activity [mutant phenotype: PMID 11356580]
- LIP2 acts in protein lipoylation [mutant phenotype: PMID 19570983]
Other statements:
- LIP2 (located in mitochondrion) [high throughput direct assay: PMID 14562095]